Pathway: putrescine biosynthesis via agmatine pathway
Organism: Citrobacter koseri (strain ATCC BAA-895 / CDC 4225-83 / SGSC4696)

Class: Amine and polyamine biosynthesis

Sub-pathway: putrescine from agmatine
Step 1 of 1: Agmatinase, gene speB (CKO_04314), UniProt A8APF8, EC 3.5.3.11
  agmatine + H2O = urea + putrescine [RHEA:13929]
  Cofactors: Mn(2+)
  Evidence for the pathway: by sequence model
